Organism: Homo sapiens

Regulation collected from pathway and interaction resources:
CARM1 (Histone-arginine methyltransferase CARM1) acts on [this gene product] [dbPTM; PMID 16508003]
E2F4 (Transcription factor E2F4) regulates transcription of [this gene product] [HTRIdb; PMID 17531812]
NEUROG2 (Neurogenin-2) induces transcription of [this gene product] [Pavlidis2021; PMID 22895702]
hsa-miR-142-5p targets the mRNA of [this gene product] [miRTarBase; PMID 38632655]
Methylation at Arg243 by CARM1 [dbPTM; PMID 16508003]
Binding partners, no direction known: EWSR1 [HPRD, SPIKE; PMID 16189514, 16713569]

Intercellular roles and location: intracellular

Target: ELAVL4
Identifier: P26378
Protein name: ELAV-like protein 4